Organism: Homo sapiens
Source: miRTarBase
Content: experimentally tested microRNA to target interactions; genes are those of the organism named

Weak evidence from HITS-CLIP, PMID 19536157 (6):
MTMR6, RBX1, SH2D5, CYP4F11, VCPIP1, FKRP

Weak evidence from HITS-CLIP, PMID 21572407 (1):
TRPV2

Weak evidence from HITS-CLIP, PMID 23824327 (30):
- IL2RA (interleukin 2 receptor subunit alpha)
- RBBP5 (RB binding protein 5, histone lysine methyltransferase complex subunit)
- RBM23 (RNA binding motif protein 23)
- HYCC2 (hyccin PI4KA lipid kinase complex subunit 2)
- FMO4 (flavin containing dimethylaniline monoxygenase 4)
- MICALL1 (MICAL like 1)
- HSPD1 (heat shock protein family D (Hsp60) member 1)
- RANBP2 (RAN binding protein 2)
- CHCHD3 (coiled-coil-helix-coiled-coil-helix domain containing 3)
- ZNF440 (zinc finger protein 440)
- AP5M1 (adaptor related protein complex 5 subunit mu 1)
- ARHGAP18 (Rho GTPase activating protein 18)
- MAPKAPK5 (MAPK activated protein kinase 5)
- FBXL4 (F-box and leucine rich repeat protein 4)
- SMOC1 (SPARC related modular calcium binding 1)
- DCP2 (decapping mRNA 2)
- MED28 (mediator complex subunit 28)
- SSX5 (SSX family member 5)
- BNC2 (basonuclin zinc finger protein 2)
- SLC25A45 (solute carrier family 25 member 45)
- KAT6B (lysine acetyltransferase 6B)
- EIF4EBP2 (eukaryotic translation initiation factor 4E binding protein 2)
- TRPC4AP (transient receptor potential cation channel subfamily C member 4 associated protein)
- POLA2 (DNA polymerase alpha 2, accessory subunit)
- DAAM2 (dishevelled associated activator of morphogenesis 2)
- IL17REL (interleukin 17 receptor E like)
- ZNF106 (zinc finger protein 106)
- UPF3A (UPF3A regulator of nonsense mediated mRNA decay)
- MTX3 (metaxin 3)
- ZNF621 (zinc finger protein 621)

Weak evidence from HITS-CLIP, PMID 24906430 (3):
FEM1A, MCM8, KIAA0040

Weak evidence from HITS-CLIP, PMID 28735896 (3):
CMTM6, KREMEN1, MRNIP

Weak evidence from PAR-CLIP, PMID 20371350 (6):
KCTD15, RFC5, FLVCR1, SKI, SRP9, PIGP

Weak evidence from PAR-CLIP, PMID 21572407 (2):
- MOB1A (MOB kinase activator 1A)
- FOXC1 (forkhead box C1)

Weak evidence from PAR-CLIP, PMID 22012620 (5):
CILK1, PDE4D, FEZ2, DBN1, SCD

Weak evidence from PAR-CLIP, PMID 22100165 (10):
- AKR7A2 (aldo-keto reductase family 7 member A2)
- ANTXR2 (ANTXR cell adhesion molecule 2)
- SULF2 (sulfatase 2)
- NDOR1 (NADPH dependent diflavin oxidoreductase 1)
- ZNF701 (zinc finger protein 701)
- CMTM4 (CKLF like MARVEL transmembrane domain containing 4)
- CADM2 (cell adhesion molecule 2)
- ST8SIA5 (ST8 alpha-N-acetyl-neuraminide alpha-2,8-sialyltransferase 5)
- FGF1 (fibroblast growth factor 1)
- ZNF525 (zinc finger protein 525)

Weak evidence from PAR-CLIP, PMID 22291592 (4):
DDR2, AKR1B10, INO80B, ZNF576

Weak evidence from PAR-CLIP, PMID 23446348 (8):
- CALM2 (calmodulin 2)
- F8A2 (coagulation factor VIII associated 2)
- F8A3 (coagulation factor VIII associated 3)
- GOLGA8B (golgin A8 family member B)
- LSM14A (LSM14A mRNA processing body assembly factor)
- MTPN (myotrophin)
- TOMM5 (translocase of outer mitochondrial membrane 5)
- ZNF268 (zinc finger protein 268)

Weak evidence from PAR-CLIP, PMID 23592263 (5):
PANK1, TSC22D2, GOLGA8A, TET3, YARS1

Weak evidence from PAR-CLIP, PMID 24398324 (1):
TXNIP

Weak evidence from PAR-CLIP, PMID 26701625 (5):
- BRD2 (bromodomain containing 2)
- ELFN2 (extracellular leucine rich repeat and fibronectin type III domain containing 2)
- KMT2D (lysine methyltransferase 2D)
- NIBAN2 (niban apoptosis regulator 2)
- SERTAD2 (SERTA domain containing 2)

Weak evidence from PAR-CLIP, PMID 27292025 (2):
FBXO33, MPRIP

microRNA: hsa-miR-4439
